preQ1 synthase
EC 1.7.1.13
Class: Oxidoreductases > Acting on other nitrogenous compounds as donors > With NAD+ or NADP+ as acceptor
Systematic name: 7-aminomethyl-7-carbaguanine:NADP+ oxidoreductase
Also called: YkvM; QueF; preQ0 reductase; preQ0 oxidoreductase; 7-cyano-7-deazaguanine reductase; queuine synthase (incorrect as queuine is not the product); queuine:NADP+ oxidoreductase (incorrect as queuine is not the product)

Reaction
7-aminomethyl-7-carbaguanine + 2 NADP+ = 7-cyano-7-carbaguanine + 2 NADPH + 2 H+

Reactions in KEGG
7-Aminomethyl-7-carbaguanine + 2 NADP+ <=> 7-Cyano-7-carbaguanine + 2 NADPH + 2 H+ (R07605)

Substrates
7-aminomethyl-7-carbaguanine; NADP+

Products
7-cyano-7-carbaguanine; NADPH; H+

Pathways
Folate biosynthesis (map00790)
Metabolic pathways (map01100)

Comment
The reaction occurs in the reverse direction. This enzyme catalyses one of the early steps in the synthesis of queuosine (Q-tRNA), and is followed by the action of EC 2.4.2.29, tRNA-guanosine34 transglycosylase. Queuosine is found in the wobble position of tRNAGUN in Eukarya and Bacteria [2] and is thought to be involved in translational modulation. The enzyme is not a GTP cyclohydrolase, as was thought previously based on sequence-homology studies.

Orthologs
7-cyano-7-deazaguanine reductase (queF, K09457)
7-cyano-7-deazaguanine reductase (queF, K06879): E. coli queF

History
EC 1.7.1.13 created 2006
